EC 4.2.1.2: fumarate hydratase (BRENDA) (part 5 of 5)
Reaction: (S)-malate = fumarate + H2O

Protein in Escherichia coli O157:H7 ATCC 700728: studied in [Kronen 2015b]
Natural substrates and products in Escherichia coli O157:H7 ATCC 700728: mesaconate + H2O <=> (S)-citramalate [Kronen 2015b]
Substrates and products in Escherichia coli O157:H7 ATCC 700728: (2S,3S)-tartrate -> oxaloacetate + H2O [Kronen 2015b]; (S)-malate <=> fumarate + H2O [Kronen 2015b]; fumarate + H2O <=> (S)-malate (heterologously produced FumD is a promiscuous mesaconase/fumarase with a 2- to 3-fold preference for mesaconate over fumarate) [Kronen 2015b]; mesaconate + H2O <=> (S)-citramalate (heterologously produced FumD is a promiscuous mesaconase/fumarase with a 2- to 3-fold preference for mesaconate over fumarate) [Kronen 2015b]

Protein in Escherichia coli W3110 / K-12: fumC (P05042), fumA (P0AC33) [Kronen 2015b]
Substrates and products in Escherichia coli W3110 / K-12: (S)-malate <=> fumarate + H2O [Kronen 2015b]; (S,S)-tartrate -> oxaloacetate + H2O [Kronen 2015b]; fumarate + H2O <=> L-malate [Kronen 2015b]; L-malate <=> fumarate + H2O [Kronen 2015b]; almost no activity with mesaconate [Kronen 2015b]

Protein in Pisum sativum: studied in [Behal 1997]
Subunits in Pisum sativum: tetramer [Behal 1997]
Molecular weight in Pisum sativum: 175000 Da (gel filtration) [Behal 1997]; 190000 Da (gel filtration) [Behal 1997]
Storage in Pisum sativum: 4°C or -20°C, stable for several days [Behal 1997]

Protein in [Brevibacterium] flavum: studied in [Tosa 1995]
Substrates and products in [Brevibacterium] flavum: fumaric acid + H2O -> (S)-malic acid [Tosa 1995]
pH range in [Brevibacterium] flavum: 6.5-8 [Tosa 1995]
Temperature optimum in [Brevibacterium] flavum: 37 °C [Tosa 1995]
Application in [Brevibacterium] flavum: synthesis (production of (S)-malic acid, which is used as an acidurant in fruit and vegetable juices, carbonated soft drinks, jams and candies, in amino acid infusions and for the treatment of hepatic malfunctioning) [Tosa 1995]

Protein in Pseudomonas fluorescens: studied in [Chenier 2008]
Substrates and products in Pseudomonas fluorescens: fumarate + H2O -> L-malate [Chenier 2008]
Metals and ions in Pseudomonas fluorescens: aluminium and gallium do not perturb the activity of fumarase C [Chenier 2008]
Names used in Pseudomonas fluorescens: FUM C (FUM isozyme capable of hydrating fumarate without the aid of Fe-S clusters) [Chenier 2008]; fumarase C [Chenier 2008]

Protein in Rickettsia prowazekii: fumC (Q9ZCQ4) [Phan 2011]
Subunits in Rickettsia prowazekii: homodimer (crystal structure) [Phan 2011]
Crystal structure in Rickettsia prowazekii: crystal structure solved at 2.4 A resolution. FumC crystallizes as a homodimer containing two subunits of the normally tetrameric enzyme, in which each chain forms an elongated central four-helix bundle capped by two compact domains at the N- and C-termini [Phan 2011]
Cloning in Rickettsia prowazekii: expressed in Escherichia coli as a His-tagged fusion protein [Phan 2011]
Names used in Rickettsia prowazekii: fumarate hydratase [Phan 2011]

Protein in Pseudomonas aeruginosa: possesses at least two and possibly three fumarases [Hassett 1997]
Natural substrates and products in Pseudomonas aeruginosa: the iron-regulated tricarboxylic acid cycle enzyme fumarase C is essential for optimal alginate production by Pseudomonas aeruginosa [Hassett 1997]
Cloning in Pseudomonas aeruginosa: fumarase C [Hassett 1997]
Purification in Pseudomonas aeruginosa: fumarase C [Hassett 1997]

Protein in Saccharolobus solfataricus DSM 1616: studied in [Puchegger 1990]
Substrates and products in Saccharolobus solfataricus DSM 1616: (S)-malate <=> fumarate + H2O [Puchegger 1990]; fumarate + H2O <=> L-malate [Puchegger 1990]; no activity with D-malate, maleate, citramalate and citrate [Puchegger 1990]

Protein in Campylobacter coli: isolate RMIT 32A; strain ATCC 33559 [Smith 1999]
Natural substrates and products in Campylobacter coli: fumarate + H2O -> L-malate (constitutive enzyme) [Smith 1999]
Substrates and products in Campylobacter coli: fumarate + H2O -> L-malate [Smith 1999]
Names used in Campylobacter coli: Fum [Smith 1999]

Protein in Campylobacter fetus: subsp. fetus ATCC 33246 and subsp. venerealis strain ATCC 19438 [Smith 1999]
Natural substrates and products in Campylobacter fetus: fumarate + H2O -> L-malate (constitutive enzyme) [Smith 1999]
Substrates and products in Campylobacter fetus: fumarate + H2O -> L-malate [Smith 1999]
Names used in Campylobacter fetus: Fum [Smith 1999]

Protein in Mesembryanthemum crystallinum: L. [Miszalski 2001]
Natural substrates and products in Mesembryanthemum crystallinum: fumarate + H2O -> L-malate (in CAM plants fumarase is much lower than in C3 plants. Under low light and prolonged salt treatment, an increase of fumarase activity is detected. This change is not observed at high light) [Miszalski 2001]
Localisation in Mesembryanthemum crystallinum: mitochondrion [Miszalski 2001]
Source tissue in Mesembryanthemum crystallinum: leaf [Miszalski 2001]

Protein in Bacillus subtilis: studied in [Singer 2017]
Function in Bacillus subtilis: physiological function (enzyme is required for the DNA damage response. Fumarase-dependent intracellular signaling of the Bacillus subtilis DNA damage response is achieved via production of L-malic acid, which affects the translation of RecN, the first protein recruited to DNA damage sites. Absence of fumarase in the bacterial cell affects the levels and localization of the DNA damage response protein RecN. Expression in a mutant yeast strain can complement the lack of extra-mitochondrial fumarase with respect to sensitivity to DNA damage) [Singer 2017]
Expression in Bacillus subtilis: up-regulated (expression is induced upon DNA damage) [Singer 2017]
Localisation in Bacillus subtilis: enzyme colocalizes with the bacterial DNA [Singer 2017]

Protein in Corynebacterium ammoniagenes: studied in [Leuchtenberger 1984]
Substrates and products in Corynebacterium ammoniagenes: fumarate + H2O -> L-malate [Leuchtenberger 1984]
Application in Corynebacterium ammoniagenes: synthesis (economic production of L-malate in an enzyme membrane reactor) [Leuchtenberger 1984]

Protein in Geobacillus stearothermophilus NU-10: NU-10 [Cook 1976]
Substrates and products in Geobacillus stearothermophilus NU-10: (S)-malate -> fumarate + H2O [Cook 1976]

Protein in Thermus sp. X-1: X-1 [Cook 1976]
Substrates and products in Thermus sp. X-1: (S)-malate -> fumarate + H2O [Cook 1976]

Protein in Gluconacetobacter diazotrophicus: studied in [Tejera 2003]
Inhibitors (-) in Gluconacetobacter diazotrophicus: NaCl in cells cultivated with 200 mM NaCl, the inhibition produced in fumarase is 90% [Tejera 2003]

Protein in Mesembryanthemum crystallinum L.: L. [Miszalski 2001]
Natural substrates and products in Mesembryanthemum crystallinum L.: fumarate + H2O -> L-malate (in CAM plants fumarase is much lower than in C3 plants. Under low light and prolonged salt treatment, an increase of fumarase activity is detected. This change is not observed at high light) [Miszalski 2001]

Protein in Escherichia coli FumC: FumC [Rose 2004]
Substrates and products in Escherichia coli FumC: (S)-malate -> fumarate + H2O (product: wild-type enzyme is rate-limited in the recycling of free enzyme isoforms that follows product release) [Rose 2004]

Protein in Erwinia sp.: studied in [Bagdasaryan 2005]
Natural substrates and products in Erwinia sp.: stimulation of fumarase synthesis by changing medium components [Bagdasaryan 2005]

Protein in Saccharolobus solfataricus MT-4 / DSM 5833: fumC (P39461) [Colombo 1994]
Substrates and products in Saccharolobus solfataricus MT-4 / DSM 5833: fumarate + H2O <=> L-malate [Colombo 1994]

Protein in Pseudomonas fluorescens 13525: studied in [Chenier 2008]
Substrates and products in Pseudomonas fluorescens 13525: fumarate + H2O -> L-malate [Chenier 2008]

Protein in Mycobacterium tuberculosis ATCC 25618: fumC (P9WN93) [Mechaly 2012]
Substrates and products in Mycobacterium tuberculosis ATCC 25618: fumarate + H2O -> L-malate [Mechaly 2012]

Protein in Rhizopus arrhizus ATCC 10260: FUMR (P55250) [Chen 2016]
Substrates and products in Rhizopus arrhizus ATCC 10260: L-malate -> fumarate + H2O [Chen 2016]

Protein in Azotobacter vinelandii: studied in [Alberty 1961]

Protein in Pyrobaculum neutrophilum DSM 2338: Tneu_1334 (B1Y931), Tneu_1335 (B1Y932) (B1Y931: beta subunit, B1Y932: alpha subunit) [Ramos-Vera 2010]

Protein in Corynebacterium glutamicum DSM 20300: fumC (Q8NRN8) [Lin 2018]

References:
[Alberty 1961] Alberty, R.A. Fumarase (1961), The Enzymes, 2nd Ed (Boyer, P. D. , Lardy, H. , Myrbäck, K. , eds. ), 5, 531-544.
[Cook 1976] Cook, W.R.; Ramaley, R.F. Purification and catalytic properties of "thermostable" fumarase from Bacillus stearothermophilus NU-10 and Thermus X-1 (1976), Experientia, 26, 207-222.
[Hassett 1997] Hassett, D.J.; Howell, M.L.; Sokol, P.A.; Vasil, M.L.; Dean, G.E. Fumarase C activity is elevated in response to iron deprivation and in mucoid, alginate-producing Pseudomonas aeruginosa: cloning and characterization of fumC and purification of native fumC (1997), J. Bacteriol., 179, 1442-1451.
[Puchegger 1990] Puchegger, S.; Redl, B.; Stöpfler, G. Purification and properties of a thermostable fumarate hydratase from the archaeobacterium Sulfolobus solfataricus (1990), J. Gen. Microbiol., 136, 1537-1541.
[Behal 1997] Behal, R.H.; Oliver, D.J. Biochemical and molecular characterization of fumarase from plants: purification and characterization of the enzyme--cloning, sequencing, and expression of the gene (1997), Arch. Biochem. Biophys., 348, 65-74.
[Leuchtenberger 1984] Leuchtenberger, W.; Karrenbauer, M.; Pl๖cker, U. Scale-up of an enzyme membrane reactor process for the manufacture of L-enantiomeric compounds (1984), Ann. N. Y. Acad. Sci., 434, 78-86.
[Smith 1999] Smith, M.A.; Mendz, G.L.; Jorgensen, M.A.; Hazell, S.L. Fumarate metabolism and the microaerophily of Campylobacter species (1999), Int. J. Biochem. Cell Biol., 31, 961-975.
[Tejera 2003] Tejera, N.A.; Ortega, E.; Gonzalez-Lopez, J.; Lluch, C. Effect of some abiotic factors on the biological activity of Gluconacetobacter diazotrophicus (2003), J. Appl. Microbiol., 95, 528-535.
[Miszalski 2001] Miszalski, Z.; Niewiadomska, E.; Slesak, I.; Luttge, U.; Kluge, M.; Ratajczak, R. The effect of irradiance on carboxylating/decarboxylating enzymes and fumarase activities in Mesembryanthemum crystallinum L. exposed to salinity stress (2001), Plant Biol., 3, 17-23.
[Rose 2004] Rose, I.A.; Weaver, T.M. The role of the allosteric B site in the fumarase reaction (2004), Proc. Natl. Acad. Sci. USA, 101, 3393-3397.
[Tosa 1995] Tosa, T.; Shibatani, T. Industrial applications of immobilized biocatalysts in Japan (1995), Ann. N. Y. Acad. Sci., 750, 364-375.
[Bagdasaryan 2005] Bagdasaryan, Z.N.; Aleksanyan, G.A.; Mirzoyan, A.M.; Roseiro, J.C.; Bagdasaryan, S.N. Stimulation of Erwinia sp. fumarase and aspartase synthesis by changing medium components (2005), Appl. Biochem. Biotechnol., 125, 113-126.
[Colombo 1994] Colombo, S.; Grisa, M.; Tortora, P.; Vanoni, M. Molecular cloning, nucleotide sequence and expression of a Sulfolobus solfataricus gene encoding a class II fumarase (1994), FEBS Lett., 337, 93-98.
[Chenier 2008] Chenier, D.; Beriault, R.; Mailloux, R.; Baquie, M.; Abramia, G.; Lemire, J.; Appanna, V. Involvement of fumarase C and NADH oxidase in metabolic adaptation of Pseudomonas fluorescens cells evoked by aluminum and gallium toxicity (2008), Appl. Environ. Microbiol., 74, 3977-3984.
[Ramos-Vera 2010] Ramos-Vera, W.H.; Labonte, V.; Weiss, M.; Pauly, J.; Fuchs, G. Regulation of autotrophic CO2 fixation in the archaeon Thermoproteus neutrophilus (2010), J. Bacteriol., 192, 5329-5340.
[Phan 2011] Phan, I.; Subramanian, S.; Olsen, C.; Edwards, T.E.; Guo, W.; Zhang, Y.; Van Voorhis, W.C.; Stewart, L.J.; Myler, P.J. Structure of fumarate hydratase from Rickettsia prowazekii, the agent of typhus and suspected relative of the mitochondria (2011), Acta Crystallogr. Sect. F, 67, 1123-1128.
[Mechaly 2012] Mechaly, A.E.; Haouz, A.; Miras, I.; Barilone, N.; Weber, P.; Shepard, W.; Alzari, P.M.; Bellinzoni, M. Conformational changes upon ligand binding in the essential class II fumarase Rv1098c from Mycobacterium tuberculosis (2012), FEBS Lett., 586, 1606-1611.
[Singer 2017] Singer, E.; Silas, Y.; Ben-Yehuda, S.; Pines, O. Bacterial fumarase and L-malic acid are evolutionary ancient components of the DNA damage response (2017), eLife, 6, e30927 .
[Lin 2018] Lin, L.; Wang, Y.; Wu, M.; Zhu, L.; Yang, L.; Lin, J. Enhancing the thermostability of fumarase C from Corynebacterium glutamicum via molecular modification (2018), Enzyme Microb. Technol., 115, 45-51 .
[Kronen 2015b] Kronen, M.; Berg, I.A. Mesaconase/Fumarase FumD in Escherichia coli O157 H7 and promiscuity of Escherichia coli class I fumarases FumA and FumB (2015), PLoS ONE, 10, e0145098 .
[Chen 2016] Chen, X.; Song, W.; Gao, C.; Qin, W.; Luo, Q.; Liu, J.; Liu, L. Fumarate production by Torulopsis glabrata engineering heterologous fumarase expression and improving acid tolerance (2016), PLoS ONE, 11, e0164141 .